Kinetic measurements of one enzymatic reaction
Bacillus coagulans: xylose isomerase (EC 5.3.1.5), A0A290GAT0. Source: Kinetic studies of Mg(2+)-, Co(2+)- and Mn(2+)-activated D-xylose isomerases (PMID 1831974).
  forward direction; cofactor Mg2+; rate law Michaelis-Menten; pH 7, 35 °C; kcat 0.266 ± 0.00532 s^-1, kcat/Km(alpha-D-Fructofuranose) 29 M^-1 s^-1, Km(alpha-D-Fructofuranose) 0.0091 ± 0.000455 M
  forward direction; cofactor Co2+; rate law Michaelis-Menten; pH 7, 35 °C; kcat 0.7 ± 0.014 s^-1, Km(alpha-D-Fructofuranose) 0.0061 ± 0.000305 M, kcat/Km(alpha-D-Fructofuranose) 115 M^-1 s^-1
  forward direction; cofactor Mn2+; rate law Michaelis-Menten; pH 7, 35 °C; Km(alpha-D-Fructofuranose) 0.009 ± 0.00045 M, kcat/Km(alpha-D-Fructofuranose) 15 M^-1 s^-1, kcat 0.135 ± 0.0027 s^-1
Lactobacillus brevis: xylose isomerase (EC 5.3.1.5).
  forward direction; rate law Michaelis-Menten; pH 6.5, 35 °C; kcat 0.65 ± 0.013 s^-1, Km(alpha-D-Fructofuranose) 0.039 ± 0.00195 M, kcat/Km(alpha-D-Fructofuranose) 16.7 M^-1 s^-1
Lactobacillus brevis: xylose isomerase (EC 5.3.1.5), xylA (P29443). Source: Kinetic studies of Mg(2+)-, Co(2+)- and Mn(2+)-activated D-xylose isomerases (PMID 1831974).
  forward direction; cofactor Mg2+; rate law Michaelis-Menten; pH 6.5, 35 °C; Km(alpha-D-Fructofuranose) 0.036 ± 0.0018 M, kcat 0.253 ± 0.00506 s^-1, kcat/Km(alpha-D-Fructofuranose) 7 M^-1 s^-1
  forward direction; cofactor Co2+; rate law Michaelis-Menten; pH 6.5, 35 °C; Km(alpha-D-Fructofuranose) 0.0211 ± 0.001055 M, kcat/Km(alpha-D-Fructofuranose) 26 M^-1 s^-1, kcat 0.55 ± 0.011 s^-1
Lactococcus lactis subsp. lactis: xylose isomerase (EC 5.3.1.5).
  forward direction; rate law Michaelis-Menten; pH 7.5, 35 °C; kcat 0.406 ± 0.00812 s^-1, Km(alpha-D-Fructofuranose) 0.0123 ± 0.000615 M, kcat/Km(alpha-D-Fructofuranose) 33 M^-1 s^-1
Lactococcus lactis subsp. lactis: xylose isomerase (EC 5.3.1.5), xylA (Q9CFG7). Source: Kinetic studies of Mg(2+)-, Co(2+)- and Mn(2+)-activated D-xylose isomerases (PMID 1831974).
  forward direction; cofactor Mg2+; rate law Michaelis-Menten; pH 7.5, 35 °C; Km(alpha-D-Fructofuranose) 0.0089 ± 0.000445 M, kcat 0.073 ± 0.00146 s^-1, kcat/Km(alpha-D-Fructofuranose) 8.2 M^-1 s^-1
  forward direction; cofactor Mn2+; rate law Michaelis-Menten; pH 7.5, 35 °C; Km(alpha-D-Fructofuranose) 0.09 ± 0.0045 M
Streptomyces sp.: xylose isomerase (EC 5.3.1.5). Source: Kinetic studies of Mg(2+)-, Co(2+)- and Mn(2+)-activated D-xylose isomerases (PMID 1831974).
  forward direction; cofactor Mg2+; rate law Michaelis-Menten; pH 8, 35 °C; Km(alpha-D-Fructofuranose) 0.0118 ± 0.00059 M, kcat/Km(alpha-D-Fructofuranose) 228 M^-1 s^-1, kcat 2.69 ± 0.054 s^-1
  forward direction; cofactor Co2+; rate law Michaelis-Menten; pH 8, 35 °C; kcat 4.2 ± 0.084 s^-1, Km(alpha-D-Fructofuranose) 0.097 ± 0.00485 M, kcat/Km(alpha-D-Fructofuranose) 43 M^-1 s^-1
  forward direction; cofactor Mn2+; rate law Michaelis-Menten; pH 8, 35 °C; kcat/Km(alpha-D-Fructofuranose) 6.3 M^-1 s^-1, Km(alpha-D-Fructofuranose) 0.068 ± 0.0034 M, kcat 0.428 ± 0.00856 s^-1
Streptomyces violaceoruber: xylose isomerase (EC 5.3.1.5).
  forward direction; rate law Michaelis-Menten; pH 8, 35 °C; kcat/Km(alpha-D-Fructofuranose) 124 M^-1 s^-1, Km(alpha-D-Fructofuranose) 0.0159 ± 0.000795 M, kcat 1.97 ± 0.039 s^-1
Streptomyces violaceoruber: xylose isomerase (EC 5.3.1.5), xylA (P14405). Source: Kinetic studies of Mg(2+)-, Co(2+)- and Mn(2+)-activated D-xylose isomerases (PMID 1831974).
  forward direction; cofactor Co2+; rate law Michaelis-Menten; pH 8, 35 °C; kcat 4.02 ± 0.08 s^-1, kcat/Km(alpha-D-Fructofuranose) 49 M^-1 s^-1, Km(alpha-D-Fructofuranose) 0.082 ± 0.0041 M
  forward direction; cofactor Mn2+; rate law Michaelis-Menten; pH 8, 35 °C; kcat/Km(alpha-D-Fructofuranose) 3.5 M^-1 s^-1, Km(alpha-D-Fructofuranose) 0.08 ± 0.004 M, kcat 0.278 ± 0.00556 s^-1

Reaction: alpha-D-Fructofuranose <-> D-Glucose (SABIO-RK)